A tailoring enzyme of natural product biosynthesis.

Organism: Streptomyces sp. ZJ306
Cluster: ikarugamycin (MIBiG BGC0001435)
Cofactors: NAD, NADP
Reductive cyclization of five-membered ring (ikarugamycin) in polycyclic tetramate macrolactams.

Reaction 1: cyclization, reduction. Reductive cyclization to form a 5-membered ring
  CCC1C(C)CC2C3C=CC=CC(O)=C4C(=O)NC(CCCNC(=O)C=CC=CC3C=CC12)C4=O => CCC1C(C)CC2C1C=CC1C3CC=CC(=O)NCCCC4NC(=O)C(=C(O)C=CC3CC12)C4=O (Reductive cyclization of preikarugamycin intermediate, leading to ikarugamycin.)
  reaction SMARTS: [#6:1]-[#6:2]-[#6:3]1-[#6:31](-[#6:32])-[#6:30]-[#6:29]2-[#6:4]-1-[#6:5]=[#6:6]-[#6:7]1-[#6:28]-2-[#6:27]=[#6:26]-[#6:25]=[#6:24]-[#6:22](-[#8:23])=[#6:21]2-[#6:33](=[#8:34])-[#6:17](-[#7:18]-[#6:19]-2=[#8:20])-[#6:16]-[#6:15]-[#6:14]-[#7:13]-[#6:12](=[#8:35])-[#6:11]=[#6:10]-[#6:9]=[#6:8]-1>>[#6:1]-[#6:2]-[#6:3]1-[#6:31](-[#6:32])-[#6:30]-[#6:29]2-[#6:4]-1-[#6:5]=[#6:6]-[#6:7]1-[#6:28]-2-[#6:27]-[#6:26]2-[#6:8]-1-[#6:9]-[#6:10]=[#6:11]-[#6:12](=[#8:35])-[#7:13]-[#6:14]-[#6:15]-[#6:16]-[#6:17]1-[#6:33](=[#8:34])-[#6:21](=[#6:22](-[#6:24]=[#6:25]-2)-[#8:23])-[#6:19](=[#8:20])-[#7:18]-1
  evidence: In vitro assay; doi:10.1021/jacs.5c04971

References: doi:10.1021/jacs.5c04971

The enzyme is IkaC, Alcohol dehydrogenase/reductase (MITE MITE0000239; uniprot UPI000588A50D, genpept AJD77025.1).